sox32 (ZFIN:ZDB-GENE-011026-1)
GO-CAM causal activity model. Organism: Danio rerio.

Annotated activities:
- sox32 has DNA binding [PMID 14723850]
- sox32 has DNA-binding transcription factor activity [PMID 14723850]
- sox32 acts causally upstream of or within regulation of gene expression [PMID 11410530]
- sox32 acts causally upstream of or within lymphangiogenesis [PMID 25992545]
- sox32 acts causally upstream of or within hematopoietic stem cell migration [PMID 21726513]
- sox32 acts causally upstream of or within mesoderm development [PMID 17026981]
- sox32 acts causally upstream of or within blood vessel endothelial cell migration [PMID 21726513]
- sox32 acts causally upstream of or within endodermal cell fate determination [PMID 11807021]
- sox32 acts causally upstream of or within liver development [PMID 22313811]
- sox32 acts causally upstream of or within definitive hemopoiesis [PMID 21726513]
- sox32 acts causally upstream of or within cell migration involved in gastrulation [PMID 18291651]
- sox32 acts causally upstream of or within endoderm development [PMID 11410529]
- sox32 acts causally upstream of or within regulation of endodermal cell fate specification [PMID 23364327]
- sox32 acts causally upstream of or within endocardial progenitor cell migration to the midline involved in heart field formation [PMID 22119054]
- sox32 acts causally upstream of or within determination of left/right symmetry [PMID 12571098]
- sox32 acts causally upstream of or within positive regulation of DNA-templated transcription [PMID 14723850]
- sox32 acts causally upstream of or within endoderm formation [PMID 27122171]
- sox32 acts causally upstream of or within endothelial cell development [PMID 19747827]
- sox32 acts causally upstream of or within embryonic heart tube development [PMID 10491254]
- sox32 acts causally upstream of or within heart morphogenesis [PMID 9007249]
- sox32 acts causally upstream of or within regulation of cartilage development [PMID 22185793]
- sox32 has protein heterodimerization activity; input vox [PMID 23364327]
- sox32 has protein heterodimerization activity; input pou5f3 [PMID 23364327]
Other statements:
- sox32 (located in nucleus) [PMID 14723850]